Organism: Xylella fastidiosa (strain Temecula1 / ATCC 700964)

Member: Glycerol-3-phosphate dehydrogenase [NAD(P)+], gene gpsA (PD_1064), UniProt Q87CK3, EC 1.1.1.94
  dihydroxyacetone phosphate + NADH + H(+) => sn-glycerol 3-phosphate + NAD(+) [RHEA:11092]
  dihydroxyacetone phosphate + NADPH + H(+) => sn-glycerol 3-phosphate + NADP(+) [RHEA:11096]
  Location: Cytoplasm
  Evidence for the pathway: by sequence model

Pathway: glycerophospholipid metabolism (membrane lipid metabolism) in Xylella fastidiosa (strain Temecula1 / ATCC 700964).
